OASL
Organism: Homo sapiens
Identifier: Q15646
Protein name: 2'-5'-oligoadenylate synthase-like protein

Regulation collected from pathway and interaction resources:
- FOXP3 (Forkhead box protein P3) regulates transcription of OASL [HTRIdb; PMID 20554955]
- MYCN (N-myc proto-oncogene protein) induces transcription of OASL [HTRI, HTRIdb, DoRothEA confidence D; PMID 16093321]
- Transcription factors without a cited paper, each regulates transcription of OASL: STAT1 [ARACNe-GTEx, KEGG, PAZAR, DoRothEA confidence A]; STAT2 [KEGG, ReMap, DoRothEA confidence B]
- Binding partners, no direction known: LARP7 [HINT, IntAct; PMID 30833792, 33961781]

Intercellular roles and location: intracellular